Organism: Rhizobium etli CFN 42
Source: RegPrecise 3
Regulator type: RNA regulatory element
Size: 2 genes in 2 operons
Method: comparative genomics reconstruction; positions are relative to the first gene's start codon

Regulated operons:
Operon metY
  Element: AGAATTATCCCGTGG... at -122 (score 80.9)
  metY (RHE_CH00522): O-succinylhomoserine sulfhydrylase (EC 2.5.1.48) / O-acetylhomoserine sulfhydrylase (EC 2.5.1.49)
Operon metA
  Element: AGGCACTCCGTGGTG... at -191 (score 79.2)
  metA (RHE_CH04033): Homoserine O-succinyltransferase (EC 2.3.1.46)

Regulon: SAM_alpha regulon
Biological process: Methionine biosynthesis
Effector: S-adenosylmethionine
Regulator family: RF00521
Regulog: SAM_alpha - Rhizobiales
